Putative chart for erythritol biosynthesis from the non-oxidative pathway
Metabolic engineering of Yarrowia lipolytica for thermoresistance and enhanced erythritol productivity. Nan Wang, et al. Biotechnol Biofuels. 2020;13:176. PMC7576711, F9

The putative chart for erythritol biosynthesis from the non-oxidative pathway. In this pathway, the oxidative phosphate pentose pathway (in the green box) was blocked by disrupted zwf gene or downregulated by inhibition of zwf gene expression by replacing its native promoter with a weak or inducible promoter. TKL1 gene was upregulated by overexpression and fructose 6-P and glyceraldehyde 3-P were converted to xylulose 5-P and erythrose 4-P, which is the intermediate of erythritol. Xylulose 5-P can be reversibly converted into ribulose 5-P by RPE, then ribulose 5-P can be converted to ribose 5-P by RPI. Ribose 5-P and xylulose 5-P were converted to fructose 6-P and erythrose 4-P by TKL1 and TAL. The non-oxidative pathway (in pink box) process involves no carbon loss and the carbon atom economy can be improved. NADPH-dependent ERs can be modified by protein engineering to accept NADH as a cofactor, which is generated from the TCA cycle. Since no carbon atom or reduced carbon atom was lost via the oxidative pathway, erythritol production or yield could be further improved
